Automatic matches of the figure's words to Homo sapiens gene names (unchecked): DGAT2

Caption: Proposed model of TAG accumulation in L. minor treated ABA. Environmental stresses such as salt stress might induce ABA accumulation, which in turn regulates lipid metabolism in L. minor. ABA signalling leads to the upregulation of DGAT1 and DGAT2, which catalyse the final step of TAG biosynthesis from diacylglycerol (DAG) in the endoplasmic reticulum (ER). TAGs are stored in lipid droplets (LDs), and are enriched in polyunsaturated FAs such as 18:2 and 18:3. ABA treatment also represses the expression of desaturase genes FAD3 and FAD7/8, which are responsible for the conversion of 18:2 to 18:3 in the plastid and ER, leading to a decrease in total 18:3 levels. The transcription factor ABI5 is induced by ABA and may contribute to the transcriptional regulation of lipid metabolic genes. MGDG (monogalactosyldiacylglycerol), a chloroplast membrane lipid, serves as a potential source of polyunsaturated FAs for TAG synthesis under ABA‐induced stress. Arrows represent metabolic conversions or gene regulatory pathways; dashed arrows with question marks indicate hypothetical or unconfirmed regulatory links. [Color figure can be viewed at wileyonlinelibrary.com]
Paper: Abscisic Acid Induces Triacylglycerol Accumulation and Lipid Remodelling in Chloroplast‐Containing Green Tissues of Lemna minor
. Eunbi Kim, et al. Plant Cell Environ. 2026 Jan 20;49(5). PMC13107237, F7
Pathway figure: Proposed model of TAG accumulation in L
